GRB2-associated-binding protein 1
KEGG ortholog K09593
Symbol: GAB1

Pathways
* EGFR tyrosine kinase inhibitor resistance (map01521)
* ErbB signaling pathway (map04012)
* Ras signaling pathway (map04014)
* Phospholipase D signaling pathway (map04072)
* Neurotrophin signaling pathway (map04722)
* Bacterial invasion of epithelial cells (map05100)
* Proteoglycans in cancer (map05205)
* Renal cell carcinoma (map05211)
* Hepatocellular carcinoma (map05225)
* Gastric cancer (map05226)

Diseases
* Deafness, autosomal recessive (H00605)

Genes in model organisms
* Homo sapiens (human): GAB1
* Mus musculus (house mouse): Gab1
* Rattus norvegicus (rat): Gab1
* Danio rerio (zebrafish): gab1

References
* Holgado-Madruga M et al. A Grb2-associated docking protein in EGF- and insulin-receptor signalling. Nature 379:560-4 (1996) PMID:8596638
* Aasrum M et al. The involvement of the docking protein Gab1 in mitogenic signalling induced by EGF and HGF in rat hepatocytes. Biochim Biophys Acta 1833:3286-94 (2013) doi:10.1016/j.bbamcr.2013.10.004
